H+-transporting lysosomal 21kDa ATPase V0 subunit c transcript variant 1 (gene ATP6V0B, UniProt A1XE98, BMDBP00722)

Organism: Bos taurus
Type: enzyme
General function: Energy production and conversion

Associated metabolites
Hydrogen